Automatic matches of the figure's words to Homo sapiens gene names (unchecked): AGO4, ERVW-4, DDR1, DDR2, OS4, CTDSP2, SGCB, APOBEC3B

Caption: Figure 1. Proposed involvement of RNA processing factors in the accumulation and function of Pol IV- and Pol V-dependent lncRNAs in the RdDM pathway. Upper panel, Pol V occupancy in the chromatin requires the chromatin-remodeling complex DDR as well as SUVH2 and SUVH9 that are methyl-DNA binding proteins. Pol V lncRNAs may have triphosphates or caps at their 5′ ends and are devoid of 3′-end polyadenylation. AtRRP6L1 helps retain Pol V lncRNAs in the chromatin for a scaffold function. STA1 and RDM16, two splicing factors that seem to function separately, affect the levels of Pol V lncRNAs via unclear mechanisms. Lower panel, Pol IV can be recruited to its target loci by physical interaction with SHH1 that binds methylated histone H3 lysine 9 (H3K9me). RDR2 associates with Pol IV and requires CLSY1 for synthesis of double-stranded RNAs using Pol IV-transcribed lncRNAs as templates. AtRRP6L1 may help retain Pol IV lncRNAs in the Pol IV transcription complex to facilitate RDR2 transcription. Accumulation of Pol IV-dependent siRNAs is reduced to varying extents by mutations in pre-mRNA splicing factors, including STA1, ZOP1, SR45, MAC3A, MAC3B, MOS4, MOS12, and MOS14. The complementary pairing between scaffold lncRNAs and siRNAs leads to de novo DNA methylation in this canonical RdDM pathway.
Paper: Emerging roles of RNA processing factors in regulating long non-coding RNAs. Huiming Zhang, et al. RNA Biol. 2014 Jul 1;11(7):793-797. PMC4179953, F1
Pathway figure: Emerging roles of RNA processing factors in regulating long non-coding RNAs
